Quinidine Action Pathway
Source: PathBank, through Pathway Commons. Organism: Homo sapiens.
Genes (45): ABCC8, ABCC9, ALG10B, ATP1A1, ATP1A2, ATP1A3, ATP1A4, ATP1B1, ATP1B2, ATP1B3, CACNA1C, CACNA1G, CACNA1H, CACNA2D2, CACNB1, DLG1, FXYD2, HCN4, KCNA5, KCND3, KCNE1, KCNE2, KCNH2, KCNIP2, KCNJ11, KCNJ2, KCNJ3, KCNJ4, KCNJ5, KCNJ8, KCNK1, KCNQ1, RYR2, SCN5A, SCNN1A, SCNN1B, SCNN1D, SCNN1G, SLC8A1, SNTA1, SNTB1, SNTB2, TPM1, TPM2, TRPV5
Small molecules (3): calcium(2+); potassium(1+); sodium(1+)
The pairs below are inferred automatically from reactions and complexes. Any citations are for those, not for the pair itself.

Relations between its molecules:
- Each of ABCC8, ABCC9, KCNA5, KCND3, KCNE1, KCNE2, KCNH2, KCNIP2, KCNJ11, KCNJ2, KCNJ3, KCNJ4, KCNJ5, KCNJ8, KCNK1, KCNQ1 catalyses a step that precedes the step catalysed by ATP1A1, ATP1A2, ATP1A3, ATP1A4, ATP1B1, ATP1B2, ATP1B3, FXYD2 [PMID 2430951, 2477373, 2559024, 2838329, 8798450, 8918259 and 64 more]; HCN4.
- Each of ALG10B, SNTA1, SNTB1, SNTB2 catalyses a step that precedes the step catalysed by ATP1A1, ATP1A2, ATP1A3, ATP1A4, ATP1B1, ATP1B2, ATP1B3, FXYD2, HCN4.
- Each of ATP1A1, ATP1A2, ATP1A3, ATP1A4, ATP1B1, ATP1B2, ATP1B3, FXYD2 catalyses a step that precedes the step catalysed by ABCC8, ABCC9, KCNA5, KCND3, KCNE1, KCNE2, KCNH2, KCNIP2, KCNJ11, KCNJ2, KCNJ3, KCNJ4, KCNJ5, KCNJ8, KCNK1, KCNQ1 [PMID 2430951, 2477373, 2559024, 2838329, 8798450, 8918259 and 64 more]; ALG10B, SNTA1, SNTB1, SNTB2; DLG1, SCN5A, SCNN1A, SCNN1B, SCNN1D, SCNN1G [PMID 1309946, 1325650, 2430951, 2477373, 2559024, 2838329 and 51 more]; SLC8A1 [PMID 1374913, 2430951, 2477373, 2559024, 2838329, 8021246 and 12 more].
- Each of CACNA1C, CACNA2D2, CACNB1, TRPV5 catalyses a step that precedes the step catalysed by RYR2; SLC8A1 [PMID 1309948, 1374913, 2457808, 2844759, 5961668, 6218823 and 54 more].
- Each of CACNA1G, CACNA1H catalyses a step that precedes the step catalysed by RYR2, SLC8A1.
- Each of DLG1, SCN5A, SCNN1A, SCNN1B, SCNN1D, SCNN1G catalyses a step that precedes the step catalysed by ATP1A1, ATP1A2, ATP1A3, ATP1A4, ATP1B1, ATP1B2, ATP1B3, FXYD2 [PMID 1309946, 1325650, 2430951, 2477373, 2559024, 2838329 and 51 more]; HCN4.
- HCN4 catalyses a step that precedes the step catalysed by ABCC8, ALG10B, DLG1, KCNA5, KCND3, KCNE1, KCNE2, KCNH2, KCNIP2, KCNJ2, KCNJ3, KCNJ4, KCNJ5, KCNJ8, KCNK1, KCNQ1, SCN5A, SCNN1A, SCNN1B, SCNN1D, SCNN1G, SLC8A1, SNTA1, SNTB1, SNTB2; ABCC9, KCNJ11 [PMID 9023774, 9230439, 9452476, 9831708, 10025409, 10219239 and 55 more].
- SLC8A1 catalyses a step that precedes the step catalysed by ATP1A1, ATP1A2, ATP1A3, ATP1A4, ATP1B1, ATP1B2, ATP1B3, FXYD2 [PMID 1374913, 2430951, 2477373, 2559024, 2838329, 8021246 and 12 more]; CACNA1C, CACNA2D2, CACNB1, TRPV5 [PMID 1309948, 1374913, 2457808, 2844759, 5961668, 6218823 and 54 more]; CACNA1G, CACNA1H, HCN4.
- Each of ABCC8, ABCC9, KCNA5, KCND3, KCNE1, KCNE2, KCNH2, KCNIP2, KCNJ11, KCNJ2, KCNJ3, KCNJ4, KCNJ5, KCNJ8, KCNK1, KCNQ1 controls transport of the chemical potassium(1+) [PMID 9023774, 9230439, 9452476, 9831708, 10025409, 10219239 and 51 more].
- Each of ALG10B, DLG1 controls transport of the chemical potassium(1+).
- Each of ATP1A1, ATP1A2, ATP1A3, ATP1A4, ATP1B1, ATP1B2, ATP1B3 controls transport of the chemical sodium(1+) [PMID 2430951, 2477373, 2559024, 2838329, 8798450, 8918259 and 7 more]; potassium(1+) [PMID 2430951, 2477373, 2559024, 2838329, 8798450, 8833915 and 10 more].
- Each of CACNA1C, CACNA2D2 controls transport of the chemical calcium(2+) [PMID 1309948, 2457808, 2844759, 5961668, 6218823, 7641683 and 63 more].
- Each of CACNA1G, CACNA1H controls transport of the chemical calcium(2+).
- Each of CACNB1, TRPV5 controls transport of the chemical calcium(2+) [PMID 1309948, 2457808, 2844759, 5961668, 6218823, 8107964 and 49 more].
- FXYD2 controls transport of the chemical potassium(1+), sodium(1+) [PMID 2430951, 2477373, 2559024, 2838329, 8798450, 8918259 and 7 more].
- HCN4 controls transport of the chemical sodium(1+); potassium(1+) [PMID 9023774, 9230439, 9452476, 9831708, 10025409, 10219239 and 51 more].
- RYR2 controls transport of the chemical calcium(2+) [PMID 2298749, 2321095, 2536303, 7588753, 8809036, 9395096 and 10 more].
- Each of SCN5A, SCNN1A, SCNN1B, SCNN1D, SCNN1G controls transport of the chemical sodium(1+) [PMID 1309946, 1325650, 7720699, 8626462, 8987816, 9037075 and 38 more].
- SLC8A1 controls transport of the chemical calcium(2+), sodium(1+) [PMID 1374913, 8021246, 12406570, 20298697, 26421717].
- Each of SNTA1, SNTB1, SNTB2 controls transport of the chemical sodium(1+).
- Found in complexes with one another: ATP1A1, ATP1A2, ATP1A3, ATP1A4, ATP1B1, ATP1B2, ATP1B3, FXYD2 [PMID 14681455, 18075585, 19542013, 21228272, 25772291, 35803952 and 1 more].
- Found in complexes with one another: ABCC8, ABCC9, KCNJ11, KCNJ8 [PMID 9182806, 9382894, 9488482, 9831708, 10194514, 14681455 and 6 more].
- Found in complexes with one another: SCN5A, SNTA1, SNTB1, SNTB2 [PMID 14681455, 19899002, 29068540].
- Found in complexes with one another: ALG10B, KCNE2, KCNH2 [PMID 10219239, 14681455].
- Found in complexes with one another: CACNA1C, CACNA2D2, CACNB1.
- Found in complexes with one another: CACNA1G, CACNA1H.
- Found in complexes with one another: DLG1, KCNA5.
- Found in complexes with one another: KCND3, KCNIP2.
- Found in complexes with one another: KCNE1, KCNQ1 [PMID 12623297, 14681455, 20974964, 25037568].
- Found in complexes with one another: KCNJ2, KCNJ4.
- Found in complexes with one another: KCNJ3, KCNJ5 [PMID 9478984, 9765280, 14681455].
- Found in complexes with one another: TPM1, TPM2.